# FACT complex

Organism: Homo sapiens

## Subunits
FACT complex subunit SSRP1 (SSRP1, UniProt Q08945). Component of the FACT complex, a general chromatin factor that acts to reorganize nucleosomes. The FACT complex is involved in multiple processes that require DNA as a template such as mRNA elongation, DNA replication and DNA repair. During transcription elongation the FACT complex acts as a histone chaperone that both destabilizes and restores nucleosomal structure. It facilitates the passage of RNA polymerase II and transcription by promoting the dissociation of one histone H2A-H2B dimer from the nucleosome, then subsequently promotes the reestablishment of the nucleosome following the passage of RNA polymerase II. The FACT complex is probably also involved in phosphorylation of 'Ser-392' of p53/TP53 via its association with CK2 (casein kinase II). Binds specifically to double-stranded DNA and at low levels to DNA modified by the antitumor agent cisplatin. May potentiate cisplatin-induced cell death by blocking replication and repair of modified DNA. Also acts as a transcriptional coactivator for p63/TP63.
FACT complex subunit SPT16 (SUPT16H, UniProt Q9Y5B9). Component of the FACT complex, a general chromatin factor that acts to reorganize nucleosomes. The FACT complex is involved in multiple processes that require DNA as a template such as mRNA elongation, DNA replication and DNA repair. During transcription elongation the FACT complex acts as a histone chaperone that both destabilizes and restores nucleosomal structure. It facilitates the passage of RNA polymerase II and transcription by promoting the dissociation of one histone H2A-H2B dimer from the nucleosome, then subsequently promotes the reestablishment of the nucleosome following the passage of RNA polymerase II. The FACT complex is probably also involved in phosphorylation of 'Ser-392' of p53/TP53 via its association with CK2 (casein kinase II).